Caption: This figure illustrates the various pathways that UK medical graduates can take to enter Sports and Exercise Medicine training adapted from the Faculty of Sports and Exercise Medicine official website [13]. Following completion of the Foundation Programme, applicants will undergo the Multi-Specialty Recruitment Assessment (MSRA) and/or an interview to enter their desired training programme. They will then either complete Internal Medicine training stage 1 (2 years), General Practice training (3 years), or Acute Care Common Stem training (3 years). This involves the completion of the relevant examinations – MRCP, MRCGP and MRCEM. Following this, applicants are eligible for higher specialty training in Sports and Exercise Medicine (4 years). Upon completion of training and the MFSEM examinations, applicants will receive a Certificate of Completion of Training (CCT)
Paper: A Comparison of Sports and Exercise Medicine Training for Physicians Across Five English-Speaking Countries. Alexander Muacevic, et al. Cureus. 2025 Sep 25;17(9). PMC12554911, F1
Pathway figure: UK Training Pathway for Higher Specialty Training (HST) in Sport and Exercise Medicine
